iSDY_1059: Oxidative Phosphorylation
Organism: Shigella dysenteriae Sd197
49 reactions and 70 genes.

reaction | equation | compartment | EC | gene rule | PMID
Gamma-butyrobetainyl-CoA: carnitine CoA transferase | Gamma-butyrobetainyl-CoA + L-Carnitine ⇌ L-Carnitinyl-CoA + Gamma-butyrobetaine | cytosol | 2.8.3.21 | caiB [SDY_0060] | -
Carnitine-CoA racemase | L-Carnitinyl-CoA ⇌ D-carnitinyl-CoA | cytosol | 5.1.1 | caiD [SDY_0058] | -
Crotonobetainyl-CoA: carnitine CoA transferase | L-Carnitine + Crotonobetainyl-CoA ⇌ L-Carnitinyl-CoA + Crotonobetaine | cytosol | 2.8.3.21 | caiB [SDY_0060] | -
Carnityl-CoA dehydratse | L-Carnitinyl-CoA ⇌ Crotonobetainyl-CoA + H2O | cytosol | 4.2.1.149 | caiD [SDY_0058] | -
Crotonobetaine-CoA Ligase | ATP + CoA + Crotonobetaine → ADP + Crotonobetainyl-CoA + Phosphate | cytosol | - | caiC [SDY_0059] | -
Carnitine-CoA Ligase | ATP + CoA + L-Carnitine → ADP + L-Carnitinyl-CoA + Phosphate | cytosol | - | caiC [SDY_0059] | -
D-Carnitine-CoA Ligase | ATP + CoA + D-Carnitine → ADP + D-carnitinyl-CoA + Phosphate | cytosol | - | caiC [SDY_0059] | -
Cytochrome oxidase bd (ubiquinol-8: 2 protons) (periplasm) | 2 H+ [cytosol] + 0.5 O2 [cytosol] + Ubiquinol-8 [cytosol] → H2O [cytosol] + 2 H+ [periplasm] + Ubiquinone-8 [cytosol] | several | - | appC [SDY_0953] and appB [SDY_0954] | -
ATP synthase (four protons for one ATP) (periplasm) | ADP [cytosol] + 4 H+ [periplasm] + Phosphate [cytosol] ⇌ ATP [cytosol] + H2O [cytosol] + 3 H+ [cytosol] | several | 3.6.3.14 | ((atpF [SDY_4012] and atpE [SDY_4011] and atpB [SDY_4010]) and (atpC [SDY_4017] and atpD [SDY_4016] and atpG [SDY_4015] and atpA [SDY_4014] and atpH [SDY_4013]) and atpI [SDY_4009]) or ((atpF [SDY_4012] and atpE [SDY_4011] and atpB [SDY_4010]) and (atpC [SDY_4017] and atpD [SDY_4016] and atpG [SDY_4015] and atpA [SDY_4014] and atpH [SDY_4013])) | -
Glycerol-3-phosphate dehydrogenase (ubiquinone-8) | Glycerol 3-phosphate + Ubiquinone-8 → Dihydroxyacetone phosphate + Ubiquinol-8 | cytosol | - | (glpA [SDY_2436] and glpB [SDY_2437] and glpC [SDY_2438]) or glpD [SDY_3649] | -
Glucose dehydrogenase (ubiquinone-8 as acceptor) (periplasm) | D-Glucose [periplasm] + H2O [periplasm] + Ubiquinone-8 [cytosol] → D-Gluconate [periplasm] + H+ [periplasm] + Ubiquinol-8 [cytosol] | several | - | SDY_0837 | -
L-Lactate dehydrogenase (ubiquinone) | L-Lactate + Ubiquinone-8 → Pyruvate + Ubiquinol-8 | cytosol | 1.1.2.3 | lldD [SDY_4038] | -
Pyruvate oxidase | H2O + Pyruvate + Ubiquinone-8 → Acetate + CO2 + Ubiquinol-8 | cytosol | - | poxB [SDY_2392] | -
D-lactate dehydrogenase | D-Lactate + Ubiquinone-8 → Pyruvate + Ubiquinol-8 | cytosol | - | dld [SDY_2155] | -
NADH dehydrogenase (ubiquinone-8 & 3 protons) (periplasm) | 4 H+ [cytosol] + NADH [cytosol] + Ubiquinone-8 [cytosol] → 3 H+ [periplasm] + NAD+ [cytosol] + Ubiquinol-8 [cytosol] | several | 1.6.5.3 | nuoN [SDY_2472] and nuoM [SDY_2473] and nuoL [SDY_2474] and nuoK [SDY_2475] and nuoJ [SDY_2476] and nuoI [SDY_2477] and nuoH [SDY_2478] and nuoG [SDY_2479] and nuoF [SDY_2480] and nuoE [SDY_2481] and nuoC [SDY_2482] and nuoB [SDY_2483] and nuoA [SDY_2484] | -
NADH dehydrogenase (ubiquinone-8 ) | H+ + NADH + Ubiquinone-8 → NAD+ + Ubiquinol-8 | cytosol | - | ndh [SDY_2041] | -
NADPH Quinone Reductase (Ubiquinone-8) | H+ + NADPH + Ubiquinone-8 → NADP+ + Ubiquinol-8 | cytosol | - | mdaB [SDY_3212] | -
Hydrogenase (ubiquinone-8: 2 protons) (periplasm) | Hydrogen [cytosol] + 2 H+ [cytosol] + Ubiquinone-8 [cytosol] → 2 H+ [periplasm] + Ubiquinol-8 [cytosol] | several | - | (hyaA [SDY_0947] and hyaB [SDY_0948] and hyaC [SDY_0949]) or (hybC [SDY_3079] and hybB [SDY_3078] and hybA [SDY_3077] and SDY_3076) | -
NAD transhydrogenase | NAD+ + NADPH → NADH + NADP+ | cytosol | 1.6.1.3, 1.6.1.2, 1.6.1.1 | udhA [SDY_3797] or (pntB [SDY_1551] and pntA [SDY_1550]) | -
Nitrate reductase (Ubiquinol-8) (periplasm) | 2 H+ [cytosol] + Nitrate [cytosol] + Ubiquinol-8 [cytosol] → H2O [cytosol] + 2 H+ [periplasm] + Nitrite [cytosol] + Ubiquinone-8 [cytosol] | several | - | narG [SDY_1279] and narH [SDY_1280] and narJ [SDY_1281] and narI [SDY_1282] | -
Nitrite Reductase (NADH) | 5 H+ + 3 NADH + Nitrite → 2 H2O + 3 NAD+ + Ammonium | cytosol | 1.7.1.4, 1.7.1.15 | nirB [SDY_3527] and nirD [SDY_3528] | -
Polyphosphate kinase | ATP + Diphosphate ⇌ ADP + Inorganic triphosphate | cytosol | - | ppk [SDY_2690] | -
Polyphosphate kinase | ATP + Phosphate ⇌ ADP + Diphosphate | cytosol | - | ppk [SDY_2690] | -
Quinol monooxygenase (Ubiquinol-8) | 2 O2 + Ubiquinol-8 → 2 H+ + 2 Superoxide anion + Ubiquinone-8 | cytosol | - | ygiN [SDY_3211] | -
NAD(P) transhydrogenase (periplasm) | 2 H+ [periplasm] + NADH [cytosol] + NADP+ [cytosol] → 2 H+ [cytosol] + NAD+ [cytosol] + NADPH [cytosol] | several | 1.6.1.1 | pntB [SDY_1551] and pntA [SDY_1550] | -
Succinate dehydrogenase (irreversible) | Ubiquinone-8 + Succinate → Fumarate + Ubiquinol-8 | cytosol | - | sdhC [SDY_0659] and sdhD [SDY_0660] and sdhA [SDY_0661] and sdhB [SDY_0662] | -
Thioredoxin reductase (NADPH) | H+ + NADPH + Oxidized thioredoxin → NADP+ + Reduced thioredoxin | cytosol | 1.8.1.9, 1.6.4.5 | (trxA [SDY_3968] and trxB [SDY_2373]) or (trxB [SDY_2373] and trxC [SDY_2825]) | -
Cytochrome oxidase bd (menaquinol-8: 2 protons) (periplasm) | 2 H+ [cytosol] + Menaquinol 8 [cytosol] + 0.5 O2 [cytosol] → H2O [cytosol] + 2 H+ [periplasm] + Menaquinone 8 [cytosol] | several | - | appC [SDY_0953] and appB [SDY_0954] | -
Glycerol-3-phosphate dehydrogenase (menaquinone-8) | Glycerol 3-phosphate + Menaquinone 8 → Dihydroxyacetone phosphate + Menaquinol 8 | cytosol | - | glpA [SDY_2436] and glpB [SDY_2437] and glpC [SDY_2438] | -
Dimethyl sulfoxide reductase (Menaquinol 8) | Dimethyl sulfoxide + Menaquinol 8 → Dimethyl sulfide + H2O + Menaquinone 8 | cytosol | - | (ynfE and ynfF and SDY_1567 and SDY_1566) or (dmsA [SDY_2367] and SDY_1567 and dmsC [SDY_2365]) | -
L-Lactate dehydrogenase (menaquinone) | L-Lactate + Menaquinone 8 → Menaquinol 8 + Pyruvate | cytosol | 1.1.2.3 | lldD [SDY_4038] | -
Dimethyl sulfoxide reductase (Menaquinol 8) (periplasm) | Dimethyl sulfoxide [periplasm] + Menaquinol 8 [cytosol] → Dimethyl sulfide [periplasm] + H2O [periplasm] + Menaquinone 8 [cytosol] | several | - | bisZ [SDY_1171] and torY | -
NADH dehydrogenase (menaquinone-8 & 0 protons) | H+ + Menaquinone 8 + NADH → Menaquinol 8 + NAD+ | cytosol | - | ndh [SDY_2041] | -
Nitrate reductase (Menaquinol-8) (periplasm) | 2 H+ [cytosol] + Menaquinol 8 [cytosol] + Nitrate [cytosol] → H2O [cytosol] + 2 H+ [periplasm] + Menaquinone 8 [cytosol] + Nitrite [cytosol] | several | - | narG [SDY_1279] and narH [SDY_1280] and narJ [SDY_1281] and narI [SDY_1282] | -
NADH dehydrogenase (menaquinone-8 & 3 protons) (periplasm) | 4 H+ [cytosol] + Menaquinone 8 [cytosol] + NADH [cytosol] → 3 H+ [periplasm] + Menaquinol 8 [cytosol] + NAD+ [cytosol] | several | 1.6.5.3 | nuoN [SDY_2472] and nuoM [SDY_2473] and nuoL [SDY_2474] and nuoK [SDY_2475] and nuoJ [SDY_2476] and nuoI [SDY_2477] and nuoH [SDY_2478] and nuoG [SDY_2479] and nuoF [SDY_2480] and nuoE [SDY_2481] and nuoC [SDY_2482] and nuoB [SDY_2483] and nuoA [SDY_2484] | -
Quinol monooxygenase (menaquinol 8) | Menaquinol 8 + 2 O2 → 2 H+ + Menaquinone 8 + 2 Superoxide anion | cytosol | - | ygiN [SDY_3211] | -
NADPH Quinone Reductase (Menaquinone-8) | H+ + Menaquinone 8 + NADPH → Menaquinol 8 + NADP+ | cytosol | - | mdaB [SDY_3212] | -
Trimethylamine N-oxide reductase (menaquinol 8) | H+ + Menaquinol 8 + Trimethylamine N-oxide → H2O + Menaquinone 8 + Trimethylamine | cytosol | - | (dmsA [SDY_2367] and SDY_1567 and dmsC [SDY_2365]) or (ynfE and ynfF and SDY_1567 and SDY_1566) | -
Hydrogenase (menaquinone8: 2 protons) (periplasm) | Hydrogen [cytosol] + 2 H+ [cytosol] + Menaquinone 8 [cytosol] → 2 H+ [periplasm] + Menaquinol 8 [cytosol] | several | - | (hyaA [SDY_0947] and hyaB [SDY_0948] and hyaC [SDY_0949]) or (hybC [SDY_3079] and hybB [SDY_3078] and hybA [SDY_3077] and SDY_3076) | -
Trimethylamine N-oxide reductase (menaquinol 8) (periplasm) | H+ [periplasm] + Menaquinol 8 [cytosol] + Trimethylamine N-oxide [periplasm] → H2O [periplasm] + Menaquinone 8 [cytosol] + Trimethylamine [periplasm] | several | - | bisZ [SDY_1171] and torY | -
Dimethyl sulfoxide reductase (Demethylmenaquinol 8) | 2-Demethylmenaquinol 8 + Dimethyl sulfoxide → 2-Demethylmenaquinone 8 + Dimethyl sulfide + H2O | cytosol | - | dmsA [SDY_2367] and SDY_1567 and dmsC [SDY_2365] | -
Glycerol-3-phosphate dehydrogenase (demethylmenaquinone-8) | 2-Demethylmenaquinone 8 + Glycerol 3-phosphate → 2-Demethylmenaquinol 8 + Dihydroxyacetone phosphate | cytosol | 1.1.99.5 | glpA [SDY_2436] and glpB [SDY_2437] and glpC [SDY_2438] | -
Dimethyl sulfoxide reductase (Demethylmenaquinol 8) (periplasm) | 2-Demethylmenaquinol 8 [cytosol] + Dimethyl sulfoxide [periplasm] → 2-Demethylmenaquinone 8 [cytosol] + Dimethyl sulfide [periplasm] + H2O [periplasm] | several | - | bisZ [SDY_1171] and torY | -
NADH dehydrogenase (demethylmenaquinone-8 & 3 protons) (periplasm) | 2-Demethylmenaquinone 8 [cytosol] + 4 H+ [cytosol] + NADH [cytosol] → 2-Demethylmenaquinol 8 [cytosol] + 3 H+ [periplasm] + NAD+ [cytosol] | several | 1.6.5.3 | nuoN [SDY_2472] and nuoM [SDY_2473] and nuoL [SDY_2474] and nuoK [SDY_2475] and nuoJ [SDY_2476] and nuoI [SDY_2477] and nuoH [SDY_2478] and nuoG [SDY_2479] and nuoF [SDY_2480] and nuoE [SDY_2481] and nuoC [SDY_2482] and nuoB [SDY_2483] and nuoA [SDY_2484] | -
Trimethylamine N-oxide reductase (demethylmenaquinol 8) | 2-Demethylmenaquinol 8 + H+ + Trimethylamine N-oxide → 2-Demethylmenaquinone 8 + H2O + Trimethylamine | cytosol | - | dmsA [SDY_2367] and SDY_1567 and dmsC [SDY_2365] | -
NADH dehydrogenase (demethylmenaquinone-8 & 0 protons) | 2-Demethylmenaquinone 8 + H+ + NADH → 2-Demethylmenaquinol 8 + NAD+ | cytosol | - | ndh [SDY_2041] | -
Trimethylamine N-oxide reductase (demethylmenaquinol 8) (periplasm) | 2-Demethylmenaquinol 8 [cytosol] + H+ [periplasm] + Trimethylamine N-oxide [periplasm] → 2-Demethylmenaquinone 8 [cytosol] + H2O [periplasm] + Trimethylamine [periplasm] | several | - | bisZ [SDY_1171] and torY | -
NADPH Quinone Reductase (2-Demethylmenaquinone-8) | 2-Demethylmenaquinone 8 + H+ + NADPH → 2-Demethylmenaquinol 8 + NADP+ | cytosol | - | mdaB [SDY_3212] | -
Hydrogenase (Demethylmenaquinone-8: 2 protons) (periplasm) | 2-Demethylmenaquinone 8 [cytosol] + Hydrogen [cytosol] + 2 H+ [cytosol] → 2-Demethylmenaquinol 8 [cytosol] + 2 H+ [periplasm] | several | 1.18.99.1 | (hyaA [SDY_0947] and hyaB [SDY_0948] and hyaC [SDY_0949]) or (hybC [SDY_3079] and hybB [SDY_3078] and hybA [SDY_3077] and SDY_3076) | -